Tcf7 (MGI:MGI:98507)
Organism: Mus musculus
Type: Gene Ontology causal activity model

Annotated activities:
- Tcf7 has DNA binding [direct assay: PMID 1827138]
- Tcf7 has DNA-binding transcription factor activity [direct assay: PMID 12235125]
- Tcf7 acts causally upstream of or within embryonic hindgut morphogenesis [genetic interaction: PMID 15057272]
- Tcf7 acts causally upstream of or within alpha-beta T cell differentiation (occurs in thymus) [genetic interaction: PMID 9462507]
- Tcf7 acts causally upstream of or within regulation of cell population proliferation [direct assay: PMID 12235125]
- Tcf7 acts causally upstream of or within T cell receptor V(D)J recombination [genetic interaction: PMID 9462507]
- Tcf7 acts causally upstream of or within regulation of transcription by RNA polymerase II [direct assay: PMID 12235125]
- Tcf7 acts causally upstream of or within embryonic digestive tract morphogenesis [genetic interaction: PMID 15057272]
- Tcf7 acts causally upstream of or within neural tube development [genetic interaction: PMID 15057272]
- Tcf7 acts in canonical Wnt signaling pathway (part of negative regulation of apoptotic process; occurs in melanocyte) [direct assay: PMID 12235125]
- Tcf7 acts in canonical Wnt signaling pathway [direct assay: PMID 12235125]
- Tcf7 acts causally upstream of or within embryonic genitalia morphogenesis [genetic interaction: PMID 15057272]
Other statements:
- Tcf7 (located in nucleus) [direct assay: PMID 1827138]